Terpenoid biosynthesis in Citrus junos (Yuzu) (Citrus ichangensis x Citrus reticulata var. austera)

Class: Secondary metabolite biosynthesis

Member: (E)-beta-farnesene synthase, UniProt Q94JS8, EC 4.2.3.47
  (2E,6E)-farnesyl diphosphate = (E)-beta-farnesene + diphosphate [RHEA:27425] PMID:11642326
  Cofactors: Mg(2+), Co(2+), Mn(2+)
  Location: Cytoplasm
  Function: Sesquiterpene cyclase catalyzing the production of beta-farnesene from farnesyl diphosphate.
